Casein kinase II-HMG1 complex
Homo sapiens, CORUM

CK2 is comprised of the subunits CK2alpha , CK2alpha ', and CK2beta , and the differences in FCP1 kinase activity among the elution fractions reflect a dose-dependent effect related to the amount of CK2 present but do not depend on the presence of HMG1.Phosphorylation of FCP1 by CK2 inhibits the transcription elongation activity of FCP1.

Synonyms: FCP1-specific kinase complex
Functions: nucleus; protein phosphorylation; enzyme regulator activity; negative regulation of DNA-templated transcription, elongation
Cell line: HeLa nuclear extract
Purification: cosedimentation through density gradient
Reference: PMID 12591939

Subunits (4):
- CSNK2A1 (casein kinase 2 alpha 1): Casein kinase II subunit alpha
- CSNK2A2 (casein kinase 2 alpha 2): Casein kinase II subunit alpha'
- CSNK2B (casein kinase 2 beta): Casein kinase II subunit beta
- HMGB1 (high mobility group box 1): High mobility group protein B1
